A biosynthetic gene cluster
Organism: Aspergillus flavus NRRL3357 (NCBI taxon 332952)
Biosynthetic class: ribosomal, RiPP (RiPP type Dikaritin)
Locus: EQ963480.1, positions 1600261-1628555
Annotation: completeness unknown, quality questionable.

Genes, in cluster order
- AFLA_094930 (EED49412.1): hypothetical protein
- AFLA_094940 (EED49413.1): conserved hypothetical protein
- AFLA_094950 (EED49414.1): monooxygenase, putative. predicted role: biosynthetic, additional; domains Pyr_redox_2
- AFLA_094960 (EED49415.1): cytochrome P450, putative. predicted role: biosynthetic; domains p450
- AFLA_094970 (EED49416.1): hypothetical protein
- AFLA_094980 (EED49417.1): conserved hypothetical protein
- AFLA_094990 (EED49418.1): conserved hypothetical protein. predicted role: biosynthetic; domains DUF3328
- AFLA_095000 (EED49419.1): hypothetical protein
- AFLA_095010 (EED49420.1): conserved hypothetical protein. predicted role: biosynthetic; domains Peptidase_S41
- AFLA_095020 (EED49421.1): hypothetical protein
- AFLA_095030 (EED49422.1): gamma glutamyl transpeptidase, putative. predicted role: biosynthetic; domains ustH
- AFLA_095040 (EED49423.1): NRPS-like enzyme, putative. predicted role: biosynthetic, additional; domain order Aminotran_5
- AFLA_095050 (EED49424.1): dimethylaniline monooxygenase, putative. predicted role: biosynthetic, additional; domains Pyr_redox_2
- AFLA_095060 (EED49425.1): tyrosinase, putative
- AFLA_095070 (EED49426.1): MFS multidrug transporter, putative
- AFLA_095080 (EED49427.1): conserved hypothetical protein
- AFLA_095090 (EED49428.1): C6 transcription factor, putative
- AFLA_095100 (EED49429.1): conserved hypothetical protein
- AFLA_095110 (EED49430.1): conserved hypothetical protein

References: PMID 24391870, PMID 24841822, PMID 26842395, PMID 27166860, doi:10.3390/toxins9020054

This cluster makes ustiloxin B (MIBiG BGC0000627).

Compounds
- ustiloxin B: C26H39N5O12S, 645.2316 Da; SMILES [H][C@](N)(C[C@H](O)C[S@@](=O)C1=C2C=C(O[C@](C)(CC)[C@]([H])(NC(=O)[C@]([H])(C)NC(=O)[C@@]([H])(NC)[C@@H]2O)C(=O)NCC(O)=O)C(O)=C1)C(O)=O; bioactivity: cytotoxic at 1.03 micromolar, phytotoxic at 10.0 µg/mL; database ids npatlas:NPA017985, pubchem:9552083